SynGO synapse annotation of Mgll
Organism: Mus musculus
Type: Gene Ontology causal activity model
Rationale: Figure 1: Immunofluorescence and immunogold-EM imaging of cerebella from wildtype and knockout mice showed monoacylglycerol lipase (aka. MGL, gene MGLL) was localized to parallel fiber presynaptic terminals, absent in other synaptic terminals and weakly localized to Bergman glia.. Experimental description: Result section, describing that mice were used in immuno EM: "The density of MGL labeling was calculated as the mean number of metal particles per 1 μm2 of each element in wild-type and global MGL-KO mice. Statistically significant MGL labeling was found only in PF terminals and the BG (Fig. 1H)." MGL antibody was produced at PMID:21613483 "For production of the MGL antibody, a cDNA fragment encoding the N-terminal 35 amino acids (NCBI reference sequence NM_011844) was subcloned into BamHI/EcoRI site of pGEX4T-2 plasmid (GE Healthcare) for expression of glutathione S-transferase fusion proteins."
Gene products: Mgll

Annotated activities:
1. activity of Mgll [PMID 22783023]
   occurs in: presynapse (part of parallel fiber to Purkinje cell synapse) [PMID 22783023]